MNXR191826: alcohol dehydrogenase [NAD(P)+]

Reaction: NADH (MNXM10) + (2E,6E)-farnesal (MNXM1368735) + H(+) (MNXM1) = (2Z,6E)-farnesol (MNXM1107774) + NAD(+) (MNXM8)
Mass and charge balanced.
EC numbers: 1.1.1.71 (alcohol dehydrogenase [NAD(P)(+)])

The same reaction in each source database:
- ModelSEED rxn35710 (alcohol dehydrogenase [NAD(P)+]; ALCOHOL-DEHYDROGENASE-NADP+-RXN.c.metaexp.2-CIS6-TRANS-FARNESOL_2-TRANS6-TRANS-FARNESAL_NAD_NADH; alcohol dehydrogenase [NAD(P)]; alcohol:NAD(P)+ oxidoreductase; aldehyde reductase (NADPH/NADH); retinal reductase): NAD + 2-cis,6-trans-Farnesol = NADH + H+ + 2-trans,6-trans-Farnesal
